Post-transcriptional mechanisms influence proteome content
Post-Transcriptional Regulation of Homeostatic, Stressed and Malignant Stem Cells. Bernadette A. Chua, et al. Cell Stem Cell. ;26(2):138-159. PMC7158223, F1

Proteome content can be regulated by RNA processing, ribosome biogenesis, signaling pathways and protein degradation. RNA splicing can produce mRNAs that code for distinct protein isoforms, introduce premature stop codons, or cause UTR variation that alters translational efficiency. mRNA methylation can alter transcript stability, localization and translational efficiency. Methylation and pseudouridylation of rRNA and tRNA can impact ribosome biogenesis, polysome assembly, translation fidelity and tRNA stability. RNA editing can alter miRNA biogenesis and alter mRNA coding or UTR sequence to alter translational efficiency. The mTOR signaling pathway can promote protein synthesis by enhancing the translation of ribosomal protein mRNAs via phosphorylation of Larp1, ribosome biogenesis via phosphorylation and activation of S6K, and translation initiation via phosphorylation and inhibition of 4E-BPs. The ubiquitin-proteasome system is a major cellular degradation system that contributes to maintaining proteostasis in stem cells by regulating both the content and quality of the proteome through the normal turnover of proteins and the degradation of misfolded proteins.

Candidate Homo sapiens genes, from OCR of the figure and alias matching: LARP1, MTOR, MT-TA
Candidate Mus musculus genes, from OCR of the figure and alias matching: Larp1, Mtor, mt-Ta
